L-threonine biosynthesis in Salmonella paratyphi C (strain RKS4594)

Class: Amino-acid biosynthesis

Sub-pathway: L-threonine from L-aspartate
Step 4 of 5: Homoserine kinase, gene thrB (SPC_0003), UniProt C0Q4E3, EC 2.7.1.39
  L-homoserine + ATP = O-phospho-L-homoserine + ADP + H(+) [RHEA:13985]
  Location: Cytoplasm
  Function: Catalyzes the ATP-dependent phosphorylation of L-homoserine to L-homoserine phosphate.
  Evidence for the pathway: by sequence model
